MAPK14 (Homo sapiens): relations recorded in INOH
These relations were computed from reaction records, so a cited paper may support only one of the underlying steps. Where INOH names a whole class, such as kinases, every member is listed, tested or not.

MAPK14 controls phosphorylation of AKT1 [PMID 15996891, 16303314]; AKT2 [PMID 15996891, 16303314]; AKT3 [PMID 15996891, 16303314].